betaxanthin biosynthesis (via dopamine)

Organisms with evidence: Homo sapiens, Papaver somniferum, Enterococcus faecalis EnGen0310 = MMH594
Source: MetaCyc

Identifier: PWY-5403
Pathway class: Betalaine Alkaloid Biosynthesis
Part of: superpathway of betalain biosynthesis
Linked pathways: dopamine -> betacyanin biosynthesis (via dopamine); L-dopa -> betalamic acid biosynthesis
Expected taxonomic range: Fungi; Caryophyllales
Expected taxonomic range: Fungi; Caryophyllales

Steps:
1. H+ + L-dopa => dopamine + CO2 (EC 4.1.1.28; RXN66-221)
   enzyme: dopa decarboxylase, gene not recorded; cofactors: pyridoxal 5'-phosphate
   enzyme: dopa decarboxylase, gene not recorded
   enzyme: dopa decarboxylase [Homo sapiens], encoded by DDC (P20711); cofactors: pyridoxal 5'-phosphate
   enzyme: dopa decarboxylase [Papaver somniferum], encoded by TYDC1, TYDC2
   enzyme: dopa decarboxylase [Enterococcus faecalis EnGen0310 = MMH594], encoded by tyrDC (EFMMH594_12992)
2. dopamine + betalamate => H+ + miraxanthin V + H2O (RXN-8486; spontaneous)

Genes (4): DDC, TYDC1, TYDC2, tyrDC
